The PRD1 Phage DNA Delivery (PRD1-DD) Family (TC 1.K.2)
=======================================================

Transporter Classification Database family. Class 1: Channels/Pores; subclass 1.K: .

Enterobacteriophage PRD1 is a dsDNA virus composed of an outer icosahedral protein shell with an underlying biological membrane that closely follows the shape of the capsid. The protein-rich membrane vesicle encloses the linear 14,926-bp-long genome with proteins covalently attached to both 5'''' termini.

A complex of four proteins is involved in PRD1 DNA entry in four steps: (1) outer membrane (OM) penetration (involving protein P11; gene XI product), (2) peptidoglycan digestion (involving protein P14 (protein P7/14; gene VII product; a lytic enzyme), (3) cytoplasmic membrane penetration (involving proteins P18 (gene product XVIII or ORFm) and P32 (gene product XXXII or ORFn)). These proteins presumably comprise the DNA translocase. It is proposed that the initial stage of entry is powered by the pressure build-up during DNA packaging. P11 is required only for penetration of the outer membrane, but its mechanism of action is unknown. Similarly, P18 and P32, integral viral membrane proteins, comprise at least part of the DNA translocation machinery for transport across the cytoplasmic membrane, but their mechanisms of action are unknown (Grahn et al., 2002). The P32 protein is 53 aas long with a single putative N-terminal TMS. It is 54% identical and 84% similar to protein o of phage PRD1 (Acc #P27390).

The transport reaction catalyzed by the PRD1 phage DNA delivery system is:

DNA (in the phage capsid) → DNA (in the bacterial cytoplasm)